EC 2.1.1.56: mRNA (guanine-N(7))-methyltransferase

Reaction catalysed:
- a 5'-end (5'-triphosphoguanosine)-ribonucleoside in mRNA + S-adenosyl-L-methionine = a 5'-end (N(7)-methyl 5'-triphosphoguanosine)-ribonucleoside in mRNA + S-adenosyl-L-homocysteine
Other names: guanine-7-methyltransferase; messenger ribonucleate guanine 7-methyltransferase; messenger RNA guanine 7-methyltransferase
Comments:
- The terminal N(7)-methylguanosine facilitates gene expression in eukaryotic cells and is recognized by cap-binding proteins.
Class: Transferases (EC 2.-.-.-) > Transferring one-carbon groups (EC 2.1.-.-) > Methyltransferases (EC 2.1.1.-)
Rhea reactions: a 5'-end (5'-triphosphoguanosine)-ribonucleoside in mRNA + S-adenosyl-L-methionine = a 5'-end (N(7)-methyl 5'-triphosphoguanosine)-ribonucleoside in mRNA + S-adenosyl-L-homocysteine (RHEA:67008)
Cofactors recorded on its proteins: Mn(2+) (43), Mg(2+) (41), Zn(2+) (2)
Pathways recorded on its proteins:
- mRNA processing; mRNA capping (6)

Swiss-Prot proteins (195 in 190 organisms):
- Acanthamoeba polyphaga mimivirus (APMV): MIMI_R382 (Q5UQX1)
- Aedes pseudoscutellaris reovirus (isolate France) (ApRV): S5 (Q2Y0E6)
- African swine fever virus (isolate Pig/Kenya/KEN-50/1950) (ASFV): Ken-113 (P0C995)
- African swine fever virus (isolate Tick/Malawi/Lil 20-1/1983) (ASFV): Mal-109 (Q65216)
- African swine fever virus (isolate Tick/South Africa/Pretoriuskop Pr4/1996) (ASFV): Pret-113 (P0C993)
- African swine fever virus (isolate Warthog/Namibia/Wart80/1980) (ASFV): War-111 (P0C994)
- African swine fever virus (strain Badajoz 1971 Vero-adapted) (Ba71V) (ASFV): Ba71V-101 (P32094)
- Alkhumra hemorrhagic fever virus (ALKV) (Alkhurma hemorrhagic fever virus): Q91B85
- Alphamesonivirus 1 (isolate Aedes harrisoni/Cote d'Ivoire/C79/2004) (CAVV) (Cavally virus (isolate C79)): pp1ab (F8RL29)
- Aquareovirus A (isolate Chum salmon/Japan/CSRV/1981) (AQRV-A): S1 (Q8VA43)
- Aquareovirus C (isolate Golden shiner/USA/GSRV/1977) (AQRV-C): S1 (Q8JU62)
- Aquareovirus G (isolate American grass carp/USA/PB01-155/-) (AQRV-G): S1 (B2BND9)
- Arabidopsis thaliana (Mouse-ear cress): At3g20650 (Q9LHQ7), At3g52210 (Q5HZ60)
- Aspergillus clavatus (strain ATCC 1007 / CBS 513.65 / DSM 816 / NCTC 3887 / NRRL 1 / QM 1276 / 107): abd1 (A1CT57)
- Aspergillus fischeri (strain ATCC 1020 / DSM 3700 / CBS 544.65 / FGSC A1164 / JCM 1740 / NRRL 181 / WB 181) (Neosartorya fischeri): abd1 (A1DMG9)
- Aspergillus fumigatus (strain ATCC MYA-4609 / CBS 101355 / FGSC A1100 / Af293) (Neosartorya fumigata): abd1 (Q4WN42)
- Aspergillus niger (strain ATCC MYA-4892 / CBS 513.88 / FGSC A1513): abd1 (A2QVS9)
- Aspergillus oryzae (strain ATCC 42149 / RIB 40) (Yellow koji mold): abd1 (Q2UM19)
- Avian infectious bronchitis virus (strain Beaudette) (IBV): rep (P0C6Y1)
- Banna virus (BAV): Segment-3 (Q9INI4)
- Banzi virus (BANV): C8XPA8
- Bat coronavirus 133/2005 (BtCoV) (BtCoV/133/2005): rep (P0C6W1)
- Bat coronavirus 279/2005 (BtCoV) (BtCoV/279/2005): rep (P0C6V9)
- Bat coronavirus 512/2005 (BtCoV) (BtCoV/512/2005): rep (P0C6W0)
- Bat coronavirus HKU3 (BtCoV) (SARS-like coronavirus HKU3): rep (P0C6W2)
- Bat coronavirus HKU4 (BtCoV) (BtCoV/HKU4/2004): rep (P0C6W3)
- Bat coronavirus HKU5 (BtCoV) (BtCoV/HKU5/2004): rep (P0C6W4)
- Bat coronavirus HKU9 (BtCoV) (BtCoV/HKU9): rep (P0C6W5)
- Bat coronavirus Rp3/2004 (BtCoV/Rp3/2004) (SARS-like coronavirus Rp3): rep (P0C6W6)
- Bovine coronavirus (strain 98TXSF-110-ENT) (BCoV-ENT) (BCV): rep (P0C6W7)
- Bovine coronavirus (strain 98TXSF-110-LUN) (BCoV-LUN) (BCV): rep (P0C6W8)
- Bovine coronavirus (strain Mebus) (BCoV) (BCV): rep (P0C6W9)
- Bovine coronavirus (strain Quebec) (BCoV) (BCV): rep (P0C6X0)
- Bussuquara virus (BUSV): Q32ZE0
- Caenorhabditis briggsae: CBG12234 (Q61E36)
- Caenorhabditis elegans: tag-72 (Q9XVS1)
- Camelpox virus (strain CMS): CMP103R (Q775U0)
- Camelpox virus (strain M-96): CMLV104 (Q8V2R8)
- Candida albicans (strain SC5314 / ATCC MYA-2876) (Yeast): ABD1 (Q5ADX5)
- Candida glabrata (strain ATCC 2001 / BCRC 20586 / JCM 3761 / NBRC 0622 / NRRL Y-65 / CBS 138) (Yeast) (Nakaseomyces glabratus): ABD1 (Q6FML4)
- Citrus psorosis virus (isolate Spain/P-121) (CPsV) (Citrus ringspot virus): L (Q6DN67)
- Cowpox virus (strain Brighton Red) (CPV): CPXV118 (Q8QMV9)
- Cowpox virus (strain GRI-90 / Grishak) (CPV): E1R (Q80DX6)
- Cryphonectria parasitica mycoreovirus 1 (strain 9B21) (CpMYRV-1): S3 (Q7TDB4)
- Cryptococcus deneoformans (strain B-3501A) (Cryptococcus neoformans var. neoformans serotype D): ABD1 (P0CO65)
- Cryptococcus deneoformans (strain JEC21 / ATCC MYA-565) (Cryptococcus neoformans var. neoformans serotype D): ABD1 (P0CO64)
- Danio rerio (Zebrafish) (Brachydanio rerio): rnmt (Q1MTD3)
- Debaryomyces hansenii (strain ATCC 36239 / CBS 767 / BCRC 21394 / JCM 1990 / NBRC 0083 / IGC 2968) (Yeast) (Torulaspora hansenii): ABD1 (Q6BMH4)
- Dengue virus type 1 (strain Brazil/97-11/1997) (DENV-1): P27909
- Dengue virus type 1 (strain Nauru/West Pac/1974) (DENV-1): P17763
- Dengue virus type 1 (strain Singapore/S275/1990) (DENV-1): P33478
- Dengue virus type 2 (isolate Thailand/0168/1979) (DENV-2): P14337
- Dengue virus type 2 (strain 16681-PDK53) (DENV-2): P29991
- Dengue virus type 2 (strain Jamaica/1409/1983) (DENV-2): P07564
- Dengue virus type 2 (strain Peru/IQT2913/1996) (DENV-2): Q9WDA6
- Dengue virus type 2 (strain Puerto Rico/PR159-S1/1969) (DENV-2): P12823
- Dengue virus type 2 (strain Thailand/16681/1984) (DENV-2): P29990
- Dengue virus type 2 (strain Thailand/NGS-C/1944) (DENV-2): P14340
- Dengue virus type 3 (strain China/80-2/1980) (DENV-3): Q99D35
- Dengue virus type 3 (strain Martinique/1243/1999) (DENV-3): pol (Q6YMS3)
- Dengue virus type 3 (strain Philippines/H87/1956) (DENV-3): P27915
- Dengue virus type 3 (strain Singapore/8120/1995) (DENV-3): Q5UB51
- Dengue virus type 3 (strain Sri Lanka/1266/2000) (DENV-3): pol (Q6YMS4)
- Dengue virus type 4 (strain Dominica/814669/1981) (DENV-4): P09866
- Dengue virus type 4 (strain Philippines/H241/1956) (DENV-4): Q58HT7
- Dengue virus type 4 (strain Singapore/8976/1995) (DENV-4): Q5UCB8
- Dengue virus type 4 (strain Thailand/0348/1991) (DENV-4): Q2YHF0
- Dengue virus type 4 (strain Thailand/0476/1997) (DENV-4): Q2YHF2
- Drosophila melanogaster (Fruit fly): Rnmt (Q9VJQ4)
- Edge Hill virus (EHV): C8XPB2
- Eidolon helvum bat coronavirus CMR704-P12 (Ei-BatCoV_C704): rep (A0A2Z4EVM4)
- Encephalitozoon cuniculi (strain GB-M1) (Microsporidian parasite): ABD1 (Q8SR66)
- Eremothecium gossypii (strain ATCC 10895 / CBS 109.51 / FGSC 9923 / NRRL Y-1056) (Yeast) (Ashbya gossypii): ABD1 (Q754U7)
- Fowlpox virus (strain NVSL) (FPV): FPV146 (Q9J584), FPV051 (O72908)
- Homo sapiens (Human): RNMT (O43148)
- Human coronavirus 229E (HCoV-229E): rep (P0C6X1)
- Human coronavirus HKU1 (isolate N1) (HCoV-HKU1): rep (P0C6X2)
- Human coronavirus HKU1 (isolate N2) (HCoV-HKU1): rep (P0C6X3)
- Human coronavirus HKU1 (isolate N5) (HCoV-HKU1): rep (P0C6X4)
- Human coronavirus NL63 (HCoV-NL63): rep (P0C6X5)
- Human coronavirus OC43 (HCoV-OC43): rep (P0C6X6)
- Ilheus virus (ILHV): Q32ZD7
- Japanese encephalitis virus (strain Jaoars982) (JEV): P32886
- Japanese encephalitis virus (strain M28) (JEV): G3FEX6
- Japanese encephalitis virus (strain SA(v)) (JEV): P19110
- Japanese encephalitis virus (strain SA-14) (JEV): P27395
- Kluyveromyces lactis (strain ATCC 8585 / CBS 2359 / DSM 70799 / NBRC 1267 / NRRL Y-1140 / WM37) (Yeast) (Candida sphaerica): ABD1 (Q6CKI0)
- Kokobera virus (KOKV): Q32ZD5
- Kunjin virus (strain MRM61C): P14335
- Kyasanur forest disease virus (KFDV): D7RF80
- Langat virus (strain TP21): P29837
- Lodderomyces elongisporus (strain ATCC 11503 / CBS 2605 / JCM 1781 / NBRC 1676 / NRRL YB-4239) (Yeast) (Saccharomyces elongisporus): ABD1 (A5E032)
- Louping ill virus (LIV): P22338
- Louping ill virus (isolate Grouses/Scotland/K/1980) (LIV): P35765
- Lymantria dispar cypovirus 1 (isolate Rao) (LdCPV-1): S4 (Q91ID8)
- Macaca fascicularis (Crab-eating macaque) (Cynomolgus monkey): RNMT (Q4R7K1)
- Meyerozyma guilliermondii (strain ATCC 6260 / CBS 566 / DSM 6381 / JCM 1539 / NBRC 10279 / NRRL Y-324) (Yeast) (Candida guilliermondii): ABD1 (A5DDJ4)
- Middle East respiratory syndrome-related coronavirus (isolate United Kingdom/H123990006/2012) (MERS-CoV) (Betacoronavirus England 1): rep (K9N7C7)
- Mirafiori lettuce virus (isolate Lettuce/Netherlands/LS301-O) (MiLV) (Mirafiori lettuce big-vein virus): L (Q8BCV9)
- Monkeypox virus (MPXV): OPG113 (A0A7H0DN85)
- Mosquito cell fusing agent (CFA flavivirus): P33515
- Murine coronavirus (strain 2) (MHV-2) (Murine hepatitis virus): rep (P0C6X8)
- Murine coronavirus (strain A59) (MHV-A59) (Murine hepatitis virus): rep (P0C6X9)
- Murine coronavirus (strain JHM) (MHV-JHM) (Murine hepatitis virus): rep (P0C6Y0)
- Murray valley encephalitis virus (strain MVE-1-51) (MVEV): P05769
- Mus musculus (Mouse): Rnmt (Q9D0L8)
- Omsk hemorrhagic fever virus (OHFV): Q7T6D2
- Oryza sativa subsp. japonica (Rice): Os08g0180000 (Q6Z9U7), Os02g0780600 (Q6K833)
- Pacific salmon nidovirus (PsNV): rep (A0AAE6IRP8)
- Porcine epidemic diarrhea virus (strain CV777) (PEDV): rep (P0C6Y4)
- Porcine transmissible gastroenteritis coronavirus (strain Purdue) (TGEV): rep (P0C6Y5)
- Pyricularia oryzae (strain 70-15 / ATCC MYA-4617 / FGSC 8958) (Rice blast fungus) (Magnaporthe oryzae): ABD1 (A4R8D7)
- Rabbit fibroma virus (strain Kasza) (RFV) (Shope fibroma virus (strain Kasza)): D3R (P25950)
- Rattus norvegicus (Rat): Rnmt (Q5U2U7)
- Reovirus type 1 (strain Lang) (T1L) (Mammalian orthoreovirus 1): L2 (Q91RA6)
- Reovirus type 2 (strain D5/Jones) (T2J) (Mammalian orthoreovirus 2): L2 (Q91RA4)
- Reovirus type 3 (strain Dearing) (T3D) (Mammalian orthoreovirus 3): L2 (P11079)
- Rice ragged stunt virus (isolate Thailand) (RRSV): S2 (O56043)
- Rocio virus (ROCV): Q32ZD4
- Rotavirus A (isolate RVA/Equine/United Kingdom/L338/1988/G13P12[18]) (RV-A): Q6WNV7
- Rotavirus A (isolate RVA/Human/Belgium/B4106/2000/G3P11[14]) (RV-A) (Rotavirus A (isolate B4106)): Q3ZK57
- Rotavirus A (isolate RVA/Human/India/116E/1986/G9P8[11]) (RV-A): Q91HJ9
- Rotavirus A (isolate RVA/Human/United Kingdom/A64/1987/G10P11[14]) (RV-A): B1NKR1
- Rotavirus A (isolate RVA/Human/United States/WI61/1983/G9P1A[8]) (RV-A): B1NKU3
- Rotavirus A (isolate RVA/Monkey/South Africa/SA11-H96/1958/G3P5B[2]) (RV-A) (Simian Agent 11 (isolate SI/South Africa/H96/58)): A2T3S5
- Rotavirus A (isolate RVA/Monkey/United States/TUCH/2003/G3P[24]) (RV-A): B3F2X7
- Rotavirus A (strain RVA/Chicken/Ireland/Ch2/1979/G7P[X]) (RV-A) (Rotavirus A (strain Ch-2)): Q6WNV6
- Rotavirus A (strain RVA/Cow/France/RF/1975/G6P6[1]) (RV-A): Q8BB04
- Rotavirus A (strain RVA/Cow/United Kingdom/UK/1975/G6P7[5]) (RV-A): Q6WAT6
- Rotavirus A (strain RVA/Cow/United States/NCDV-Lincoln/1969/G6P6[1]) (RV-A) (Rotavirus A (strain Nebraska calf diarrhea virus)): A7J3A0
- Rotavirus A (strain RVA/Cow/United States/WC3/1981/G6P7[5]) (RV-A) (Rotavirus (strain Wistar calf 3)): B2BMF9
- Rotavirus A (strain RVA/Human/Indonesia/69M/1980/G8P4[10]) (RV-A): Q6WNW3
- Rotavirus A (strain RVA/Human/Japan/AU-1/1982/G3P3[9]) (RV-A): A4ZCW6
- Rotavirus A (strain RVA/Human/Japan/KU/1995/G1P1A[8]) (RV-A): Q9QNB1
- Rotavirus A (strain RVA/Human/Japan/S2/1980/G2P1B[4]) (RV-A): A7J392
- Rotavirus A (strain RVA/Human/Japan/YO/1977/G3P1A[8]) (RV-A): A7J3A4
- Rotavirus A (strain RVA/Human/Philippines/L26/1987/G12P1B[4]) (RV-A): B1NKS7
- Rotavirus A (strain RVA/Human/United Kingdom/ST3/1975/G4P2A[6]) (RV-A) (Rotavirus A (strain St. Thomas 3)): B1NKT9
- Rotavirus A (strain RVA/Human/United States/D/1974/G1P1A[8]) (RV-A): B1NKR5
- Rotavirus A (strain RVA/Human/United States/DS-1/1976/G2P1B[4]) (RV-A) (Rotavirus A (strain DS1)): Q6WNW5
- Rotavirus A (strain RVA/Human/United States/P/1974/G3P1A[8]) (RV-A): B1NKT1
- Rotavirus A (strain RVA/Human/United States/Wa/1974/G1P1A[8]) (RV-A): Q6WVH5
- Rotavirus A (strain RVA/Pig/United States/OSU/1977/G5P9[7]) (RV-A) (Rotavirus A (strain Ohio State University)): Q6WNV8
- Rotavirus A (strain RVA/SA11-Both/G3P5B[2]) (RV-A) (Simian Agent 11 (strain Both)): P15736
- Rotavirus C (isolate RVC/Cow/Japan/Shintoku/1991/G2P[3]) (RV-C): Q65526
- Rotavirus C (isolate RVC/Human/United Kingdom/Bristol/1989) (RV-C): Q82041
- Rotavirus C (strain RVC/Pig/United States/Cowden/1980) (RV-C): P26192
- Rotavirus X (isolate RVX/Human/Bangladesh/NADRV-B219/2002/GXP[X]) (RV ADRV-N) (Rotavirus (isolate novel adult diarrhea rotavirus-B219)): A9Q1K9
- Rotavirus X (strain RVX/Human/China/NADRV-J19/1997/GXP[X]) (RV ADRV-N) (Rotavirus (isolate novel adult diarrhea rotavirus-J19)): Q45UF7
- Saccharomyces cerevisiae (strain ATCC 204508 / S288c) (Baker's yeast): ABD1 (P32783)
- Scheffersomyces stipitis (strain ATCC 58785 / CBS 6054 / NBRC 10063 / NRRL Y-11545) (Yeast) (Pichia stipitis): ABD1 (A3GEV2)
- Schizosaccharomyces pombe (strain 972 / ATCC 24843) (Fission yeast): pcm1 (O74880)
- Severe acute respiratory syndrome coronavirus (SARS-CoV): rep (P0C6X7)
- Severe acute respiratory syndrome coronavirus 2 (2019-nCoV) (SARS-CoV-2): rep (P0DTD1)
- St. louis encephalitis virus (strain MS1-7): P09732
- Swinepox virus (strain Kasza) (SWPV): Q08512
- Tembusu virus (TMUV): G1CRV4
- Tick-borne encephalitis virus (strain Hypr) (TBEV): Q01299
- Tick-borne encephalitis virus European subtype (strain Neudoerfl) (NEUV) (Neudoerfl virus): P14336
- Tick-borne encephalitis virus Far Eastern subtype (strain Sofjin) (SOFV) (Sofjin virus): P07720
- Tick-borne powassan virus (strain LB) (POWV) (Powassan virus): Q04538
- Toxoplasma gondii (strain ATCC 50611 / Me49): TGME49_272720 (S8F527)
- Trypanosoma brucei brucei (strain 927/4 GUTat10.1): CGM1 (Q57V03), CMT1 (Q4FKP8)
- Usutu virus (USUV): Q5WPU5
- Vaccinia virus (strain Ankara) (VACV): OPG113 (O57209)
- Vaccinia virus (strain Copenhagen) (VACV): OPG113 (P20979)
- Vaccinia virus (strain Tian Tan) (VACV): OPG113 (Q9JFA8)
- Vaccinia virus (strain Western Reserve) (VACV) (Vaccinia virus (strain WR)): OPG113 (P04298)
- Variola virus: D1R (P0DSX6)
- Variola virus (isolate Human/India/Ind3/1967) (VARV) (Smallpox virus): D1R (P0DSX5)
- Wesselsbron virus (WSLV): C5H431
- West Nile virus (WNV): P06935
- West Nile virus (strain NY-99) (WNV) (West Nile virus (strain NY-1999)): GP1 (Q9Q6P4)
- White bream virus (isolate Blicca bjoerkna L./Germany/DF24/00) (WBV): rep (Q008X6), 1a (Q008X5)
- Xenopus laevis (African clawed frog): rnmt (Q9I8S2)
- Xenopus tropicalis (Western clawed frog) (Silurana tropicalis): rnmt (Q28FT4)
- Yaba monkey tumor virus (strain VR587) (YMTV): 89L (Q9QB92)
- Yarrowia lipolytica (strain CLIB 122 / E 150) (Yeast) (Candida lipolytica): ABD1 (Q6CC11)
- Yellow fever virus (isolate Angola/14FA/1971) (YFV): Q1X881
- Yellow fever virus (isolate Ethiopia/Couma/1961) (YFV): Q074N0
- Yellow fever virus (isolate Ivory Coast/1999) (YFV): Q6J3P1
- Yellow fever virus (isolate Ivory Coast/85-82H/1982) (YFV): Q98803
- Yellow fever virus (isolate Uganda/A7094A4/1948) (YFV): Q1X880
- Yellow fever virus (strain 17D vaccine) (YFV): P03314
- Yellow fever virus (strain French neurotropic vaccine FNV) (YFV): Q89277
- Yellow fever virus (strain Ghana/Asibi/1927) (YFV): Q6DV88
- Yellow fever virus (strain Trinidad/TRINID79A/1979) (YFV): Q9YRV3
- Zika virus (ZIKV): Q32ZE1
- Zika virus (isolate ZIKV/Human/Cambodia/FSS13025/2010) (ZIKV): A0A142I5B9
- Zika virus (isolate ZIKV/Human/French Polynesia/10087PF/2013) (ZIKV): A0A024B7W1
